One subsystem of iECDH1ME8569_1439, a genome-scale metabolic model of Escherichia coli DH1: 1 reaction.
The model file names no subsystems; reactions are grouped by the subsystem or pathway that their identifiers have in BiGG, VMH, KEGG or MetaCyc, so a group may be only a fragment of its pathway.

Boundary reactions, extracellular space, closed by default: Chitobiose.

Subsystem: chitin derivatives degradation